EC 5.6.1.5: proteasome ATPase (BRENDA) (part 2 of 4)

Protein in Methanocaldococcus jannaschii: studied in [Zwickl 1999, Wilson 2000, Benaroudj 2003, Medalia 2009, Yu 2010]; pan (Q58576) [Snoberger 2018]
Reaction and mechanism in Methanocaldococcus jannaschii: ATP + H2O + polypeptide = ADP + phosphate + unfolded polypeptide (belongs to the AAA-type superfamily and, like EC 3.6.4.5, minus-end-directed kinesin ATPase, is involved in channel gating and polypeptide unfolding before proteolysis in the proteasome. Six ATPase subunits are present in the regulatory particle (RP) of 26S proteasome) [Zwickl 1999, Wilson 2000]
Natural substrates and products in Methanocaldococcus jannaschii: ATP + H2O + polypeptide -> ADP + phosphate + unfolded polypeptide [Zwickl 1999, Wilson 2000, Benaroudj 2003, Snoberger 2018]; CTP + H2O + polypeptide -> CDP + phosphate + unfolded polypeptide [Snoberger 2018]
Substrates and products in Methanocaldococcus jannaschii: CTP + H2O + polypeptide -> CDP + phosphate + unfolded polypeptide [Zwickl 1999, Wilson 2000]; GTP + H2O + polypeptide -> GDP + phosphate + unfolded polypeptide [Zwickl 1999, Wilson 2000]; UTP + H2O + polypeptide -> UDP + phosphate + unfolded polypeptide [Zwickl 1999, Wilson 2000]; ITP + H2O + polypeptide -> IDP + phosphate + unfolded polypeptide [Wilson 2000]; TTP + H2O + polypeptide -> TDP + phosphate + unfolded polypeptide [Wilson 2000]; ATP + H2O + polypeptide -> ADP + phosphate + unfolded polypeptide (ATP hydrolysis promotes 3 processes in the 20S proteasome, substrate unfolding, gate opening and protein translocation) [Benaroudj 2003]; ATP + H2O + polypeptide -> ADP + phosphate + unfolded polypeptide [Medalia 2009]; ATP + H2O + polypeptide GFPssrA -> ADP + phosphate + unfolded polypeptide GFPssrA [Snoberger 2018]
Metals and ions in Methanocaldococcus jannaschii: Mg2+ [Zwickl 1999, Wilson 2000]
Activators (+) in Methanocaldococcus jannaschii: casein (1000fold molar excess, 5fold stimulation of ATPase activity) [Benaroudj 2003]; GFPssrA (green fluoresence protein with C-terminus fused to the 11 residue peptide ssrA, 5fold stimulation of ATPase activity) [Benaroudj 2003]
Inhibitors (-) in Methanocaldococcus jannaschii: EDTA [Zwickl 1999, Wilson 2000]; N-ethylmaleimide [Wilson 2000]; p-chloromercuriphenyl-sulfonic acid [Wilson 2000]
KM in Methanocaldococcus jannaschii: 0.307 mM for CTP (PAN) [Wilson 2000]; 0.477 mM for ATP (PAN(DELTA1-73)) [Wilson 2000]; 0.493 mM for CTP (PAN(DELTA1-73)) [Wilson 2000]; 0.497 mM for ATP (PAN) [Wilson 2000]
Variants in Methanocaldococcus jannaschii: six mutants of the PAN ATPases, in which PAN's seven C-terminal residues are replaced by the corresponding C-terminal residues of one of the yeast ATPases, Rpt1-Rpt6: Wild-type PAN and the PANRpt5 stimulate gate opening of the alpha3-alpha4 20S pocket mutant. None of the PANRpt mutants or wild-type PAN stimulate gate opening of 20S alpha1-alpha2 pocket mutant, and PANRpt2 stimulates gate opening of wild-type 20S, but not the alpha3-alpha4 pocket mutant. Only PANRpt5 is found to bind to one or both ends of the 20S alpha3-alpha4 pocket mutant, whereas none of the PANRpts forms a complex with the alpha1-alpha2 pocket mutant [Yu 2010]; M87A (the mutant shows almost wild type activity) [Snoberger 2018]
Subunits in Methanocaldococcus jannaschii: hexamer [Medalia 2009]; homohexamer [Snoberger 2018]
Molecular weight in Methanocaldococcus jannaschii: 50000 Da (recombinant protein, expressed in E. coli, SDS-PAGE) [Zwickl 1999]; 650000 Da (PAN, proteasome-activating nucleotidase, complex with ATPase activity, gel filtration) [Zwickl 1999, Wilson 2000]; 700000 Da [Zwickl 1999, Wilson 2000]; 650000 Da ATPase comlex [Benaroudj 2003]
Temperature optimum in Methanocaldococcus jannaschii: 73 °C [Zwickl 1999]; 65 °C (PAN(DELTA1-73)) [Wilson 2000]; 80 °C (full-length protein) [Wilson 2000]
Crystal structure in Methanocaldococcus jannaschii: crystal structure of the archaeal 20S proteasome in complex with the C-terminus of the archaeal proteasome regulatory ATPase, PAN is determined. This structure defines the detailed interactions between the critical C-terminal HbYX motif and the 20S a-subunits and indicates that the intersubunit pocket in the 20S undergoes an induced-fit conformational change on binding of the HbYX motif [Yu 2010]
Cloning in Methanocaldococcus jannaschii: pAMJHW03 amplified, putative ATPase cloning of S4 and expression of PAN in Escherichia coli Bl21(DE3) [Zwickl 1999]; expressed in Escherichia coli BL21 cells [Medalia 2009]; expressed in Escherichia coli BL21-DE3-RIL cells [Snoberger 2018]
Purification in Methanocaldococcus jannaschii: recombinant PAN, expressed in Escherichia coli Bl21(DE3) [Zwickl 1999]; 700-kDa complex [Wilson 2000]; ultracentrifugation and MonoQ column chromatography [Medalia 2009]; HiTrap Q column chromatography and Superose 12 gel filtration [Snoberger 2018]
Names used in Methanocaldococcus jannaschii: proteasome S4 ATPase [Zwickl 1999]; proteasome-activating nucleotidase [Zwickl 1999]; PAN [Benaroudj 2003, Yu 2010, Snoberger 2018]; proteasome activating nucleotidase [Benaroudj 2003]; PAN (proteasome regulatory ATPase) [Medalia 2009]; AAA+ ATPase [Snoberger 2018]; proteasomal ATPase [Snoberger 2018]; Rpt1 (subunit) [Snoberger 2018]; Rpt2 (subunit) [Snoberger 2018]; Rpt3 (subunit) [Snoberger 2018]; Rpt4 (subunit) [Snoberger 2018]; Rpt5 (subunit) [Snoberger 2018]; Rpt6 (subunit) [Snoberger 2018]

Protein in Bos taurus: bovine [Akiyama 1995, Gorbea 2000]; studied in [Lam 2002, Ghee 2005, DeMartino 2005, Liu 2005, Liu 2006, Li 2009, Gillette 2008, Kim 2015]
Reaction and mechanism in Bos taurus: ATP + H2O + polypeptide = ADP + phosphate + unfolded polypeptide (belongs to the AAA-type superfamily and, like EC 3.6.4.5, minus-end-directed kinesin ATPase, is involved in channel gating and polypeptide unfolding before proteolysis in the proteasome. Six ATPase subunits are present in the regulatory particle (RP) of 26S proteasome) [Akiyama 1995, Gorbea 2000]
Natural substrates and products in Bos taurus: ATP + H2O + polypeptide -> ADP + phosphate + unfolded polypeptide [Akiyama 1995, Gorbea 2000, Lam 2002, Kim 2015]; PA700 prevents fibril formation of both wild-type and A53T alpha-synuclein. It is hypothesized that PA700 sequesters alpha-synuclein oligomeric species that are the precursors of the fibrillar form of the protein, thus preventing its assembly into fibrils [Ghee 2005]
Substrates and products in Bos taurus: ATP + H2O + polypeptide -> ADP + phosphate + unfolded polypeptide (ATPase subunit S6' recognizes the polyubiquitin degradation signal) [Lam 2002]; ATP + H2O + polypeptide -> ADP + phosphate + unfolded polypeptide (the 26S proteasome is a 2400000 Da protease complex that selectively degrades proteins modified by polyubiquitin chains. The 26S proteasome is composed of two 700000 Da multisubunit complexes: the 20S proteasome, which serves as the proteolytic core of the complex, and PA700, an ATPase regulatory complex responsible for the binding, modification, and delivery of substrates to the proteolytic chamber) [DeMartino 2005]; ATP + H2O + polypeptide -> ADP + phosphate + unfolded polypeptide (PA700 has multiple activities, including ATPase activity, polyubiquitin-chain binding activity, deubiquitination activity, chaperone-like activity, and substrate remodelling activity) [Liu 2005]; ATP + H2O + polypeptide -> ADP + phosphate + unfolded polypeptide (other folded as well as unstructured polyubiquitylated proteins require ATP hydrolysis for proteolysis and deubiquitylation) [Liu 2006]; ATP + H2O + polypeptide -> ADP + phosphate + unfolded polypeptide [Li 2009, Gillette 2008]; ATP + H2O + polypeptide GFPssrA -> ADP + phosphate + unfolded polypeptide GFPssrA [Kim 2015]
Activators (+) in Bos taurus: Rip-1 does not alter ATPase activity [Li 2009]; polyubiquitin (modest but reproducible stimulatory effect on 26S proteasome ATPase activity) [Li 2009]
Inhibitors (-) in Bos taurus: ATPgammaS (inhibits 26S proteasome ATPase activity over the same concentration range in which it stimulates peptidase activity) [Li 2009]; carboxypeptidase treatment of PA700 inhibits its binding to and activation of the proteasome [Gillette 2008]
Function in Bos taurus: metabolism (the enzyme complex binds and regulates the eukaroytic 26S proteasome) [Kim 2015]
Source tissue in Bos taurus: erythrocyte [Akiyama 1995, Gorbea 2000, Lam 2002, Ghee 2005, Liu 2005, Liu 2006, Li 2009, Gillette 2008]; blood [DeMartino 2005]
Variants in Bos taurus: E271Q (Walker B mutant) [Kim 2015]
Subunits in Bos taurus: the 26S proteasome is a 2400000 Da protease complex that selectively degrades proteins modified by polyubiquitin chains. The 26S proteasome is composed of two 700000 Da multisubunit complexes: the 20S proteasome, which serves as the proteolytic core of the complex, and PA700, an ATPase regulatory complex responsible for the binding, modification, and delivery of substrates to the proteolytic chamber [DeMartino 2005]; the 26S proteasome is composed of the core 20S proteasome in association with the 19S regulatory complex, or PA700. PA700 has multiple activities, including ATPase activity, polyubiquitin-chain binding activity, deubiquitination activity, chaperone-like activity, and substrate remodelling activity [Liu 2005]; hexamer [Kim 2015]
Names used in Bos taurus: p45 [Akiyama 1995]; 26S proteasome [Gorbea 2000, Li 2009]; Rpt5 [Lam 2002]; S6' [Lam 2002]; PA700 [Ghee 2005, Liu 2005]; P700 (the 26S proteasome is a 2400000 Da protease complex that selectively degrades proteins modified by polyubiquitin chains. The 26S proteasome is composed of two 700000 Da multisubunit complexes: the 20S proteasome, which serves as the proteolytic core of the complex, and PA700, an ATPase regulatory complex responsible for the binding, modification, and delivery of substrates to the proteolytic chamber) [DeMartino 2005]; 19S regulatory particle [Gillette 2008]; ATPase regulatory complex PA700 [Gillette 2008]; proteasomal ATPase [Kim 2015]; Rpt [Kim 2015]; Rpt1 (subunit) [Kim 2015]; Rpt2 (subunit) [Kim 2015]; Rpt3 (subunit) [Kim 2015]; Rpt4 (subunit) [Kim 2015]; Rpt5 (subunit) [Kim 2015]; Rpt6 (subunit) [Kim 2015]

Protein in Mus musculus: mouse [Certad 1999, Gorbea 2000]; studied in [Diao 2014, Ohnishi 2015]; Psmc3 (O88685), Psmc4 (P54775), Psmc1 (P62192), Psmc5 (P62196), Psmc6 (P62334), Psmc2 (Q8BVQ9) (Psmc3 (O88685): Rpt5 or 26S protease regulatory subunit 6A; Psmc4 (P54775): Rpt3 or 26S protease regulatory subunit 6B; Psmc1 (P62192): Rpt2 or 26S protease regulatory subunit 4; Psmc5 (P62196): Rpt6 or 26S protease regulatory subunit 8; Psmc6 (P62334): Rpt4 or 26S protease regulatory subunit 10B; Psmc2 (Q8BVQ9): Rpt1 or 26S protease regulatory subunit 7) [Morris 2014]
Reaction and mechanism in Mus musculus: ATP + H2O + polypeptide = ADP + phosphate + unfolded polypeptide (belongs to the AAA-type superfamily and, like EC 3.6.4.5, minus-end-directed kinesin ATPase, is involved in channel gating and polypeptide unfolding before proteolysis in the proteasome. Six ATPase subunits are present in the regulatory particle (RP) of 26S proteasome) [Certad 1999, Gorbea 2000]
Natural substrates and products in Mus musculus: ATP + H2O + polypeptide -> ADP + phosphate + unfolded polypeptide [Certad 1999, Gorbea 2000, Diao 2014, Morris 2014, Ohnishi 2015]
Substrates and products in Mus musculus: ATP + H2O + polypeptide -> ADP + phosphate + unfolded polypeptide (C-terminal ATPase domain of Rpt5, residues 173-442) [Diao 2014]
Metals and ions in Mus musculus: Mg2+ (required) [Diao 2014, Morris 2014]
Function in Mus musculus: metabolism (the RP is composed of two subcomplexes: the base and lid. Three non-ATPase subunits, Rpn1, Rpn2 and Rpn13, and six AAA-ATPase subunits, Rpt1-6, which contain four helices at their C-termini, form the base that is attached to the CP alpha-ring, and other non-ATPase subunits form the lid. Rpt5, i.e. 26S protease regulatory subunit 6A, is one of the six ATPase subunits of the regulatory particle, RP, one of two subcomplexes of the 26S proteasome) [Diao 2014]; malfunction (in cells deficient for AAA-ATPases of the proteasome 19S regulatory particle, the cholesterol biosynthetic enzyme 3-hydroxy-3-methylglutaryl-coenzyme A reductase continued to become membrane-extracted, but not cytosolically dislocated) [Morris 2014]; physiological function (ATPase of the 19S regulatory particle, RP, subcomplex of the 26S proteasome) [Morris 2014]; physiological function (overexpression of subunit PSMC5 in the brain region nucleus accumbens promotes the locomotor responses to cocaine) [Ohnishi 2015]
Localisation in Mus musculus: cytosol [Morris 2014]
Crystal structure in Mus musculus: purified recombinant N-terminus of p27 (residues 1-128) in complex with the C-terminal ATPase domain of Rpt5 (residues 173-442), sitting drop method, mixing of 0.001 ml of 4 mg/ml protein in 10 mM HEPES pH 7.5, 50 mM NaCl, 1 mM EDTA, 1 mM DTT, with 0.001 ml of precipitant solution containing 2.0 M NaCl, 10% PEG 6000, X-ray diffraction structure determination and analysis at 1.7 A and 4.0 A resolution, respectively [Diao 2014]
Cloning in Mus musculus: recombinant expression of His-tagged N-terminus of p27 (residues 1-128) and the C-terminal ATPase domain of Rpt5 (residues 173-442) in a mixed cultre of tranformed Escherichia coli strain BL21(DE3) cells [Diao 2014]; expressed in Neuro 2A cells [Ohnishi 2015]
Purification in Mus musculus: recombinant expression of His-tagged C-terminal ATPase domain of Rpt5 (residues 173-442) from Escherichia coli strain BL21(DE3) by nickel affinity chromatography, and gel filtration as protein complex with the N-terminus of p27 [Diao 2014]
Names used in Mus musculus: proteasome S4 ATPase [Certad 1999, Gorbea 2000]; 26S protease regulatory subunit 6A [Diao 2014, Morris 2014]; Rpt5 [Diao 2014, Morris 2014]; 26S protease regulatory subunit 10B [Morris 2014]; 26S protease regulatory subunit 4 [Morris 2014]; 26S protease regulatory subunit 6B [Morris 2014]; 26S protease regulatory subunit 7 [Morris 2014]; 26S protease regulatory subunit 8 [Morris 2014]; Rpt1 [Morris 2014]; Rpt2 [Morris 2014]; Rpt3 [Morris 2014]; Rpt4 [Morris 2014]; Rpt6 [Morris 2014]; 19S proteasomal ATPase [Ohnishi 2015]; proteasome 26S subunit, ATPase 5 [Ohnishi 2015]; PSMC5 (subunit) [Ohnishi 2015]; SUG1 [Ohnishi 2015]

Protein in Rattus norvegicus: rat [Ito 1997, Rivett 1997, Makino 1997, Mason 1998]; male Sprague-Dawley rat [Powell 2007]; studied in [Besche 2009b]
Reaction and mechanism in Rattus norvegicus: ATP + H2O + polypeptide = ADP + phosphate + unfolded polypeptide (belongs to the AAA-type superfamily and, like EC 3.6.4.5, minus-end-directed kinesin ATPase, is involved in channel gating and polypeptide unfolding before proteolysis in the proteasome. Six ATPase subunits are present in the regulatory particle (RP) of 26S proteasome) [Ito 1997, Rivett 1997, Makino 1997, Mason 1998]
Natural substrates and products in Rattus norvegicus: ATP + H2O + polypeptide -> ADP + phosphate + unfolded polypeptide [Ito 1997, Rivett 1997, Makino 1997, Mason 1998]; ATP + H2O + polypeptide => ADP + phosphate + unfolded polypeptide [Powell 2007]
Substrates and products in Rattus norvegicus: CTP + H2O + polypeptide -> CDP + phosphate + unfolded polypeptide [Makino 1997]; GTP + H2O + polypeptide -> GDP + phosphate + unfolded polypeptide [Makino 1997]; UTP + H2O + polypeptide -> UDP + phosphate + unfolded polypeptide [Makino 1997]; ATP + H2O + polypeptide -> ADP + phosphate + unfolded polypeptide [Besche 2009b]
Activators (+) in Rattus norvegicus: RNA (synthetic and mRNA-type RNAs stimulates activity efficiently) [Makino 1997]; ATP (increasing ATP beyond the optimal range is inhibitory) [Powell 2007]
Inhibitors (-) in Rattus norvegicus: ATP (increasing ATP beyond the optimal range is inhibitory) [Powell 2007]
KM in Rattus norvegicus: 0.03 mM for ATP (rSUG1 + 0.001 mg poly(U)) [Makino 1997]; 0.03 mM for ATP (rSUG1 + 0.0005 mg poly(U)) [Makino 1997]; 0.033 mM for ATP (rSUG1 + 0.00025 mg poly(U)) [Makino 1997]; 0.035 mM for ATP (rSUG1) [Makino 1997]
Source tissue in Rattus norvegicus: liver [Rivett 1997, Makino 1997, Mason 1998]; heart [Powell 2007]; muscle [Besche 2009b]
Molecular weight in Rattus norvegicus: 24000 Da (recombinant subunit, expressed in E. coli, 2D-PAGE) [Rivett 1997]; 700000 Da [Rivett 1997]; 700000 Da (regulatory complex PA700) [Mason 1998]; 2000000 Da (26S proteasome, ATP-dependent proteolytic complex) [Mason 1998]
Cloning in Rattus norvegicus: gene rSUG1 expressed in Escherichia coli [Makino 1997]
Purification in Rattus norvegicus: 26S proteinase [Rivett 1997]; recombinant rat SuG1, produced in Escherichia coli [Mason 1998]; proteins are extracted from heart tissue [Powell 2007]; glutathione Sepharose column chromatography and Ni-NTA resin column chromatography [Besche 2009b]
Names used in Rattus norvegicus: 26S proteasome [Ito 1997, Makino 1997, Mason 1998, Besche 2009b]; SUG1 (integral component of 26S proteasome, putative ATPase) [Makino 1997]; 26S-proteasome [Powell 2007]

Protein in Bifidobacterium longum subsp. infantis: arc (B7GUP3) [Guzman-Rodriguez 2015]
Natural substrates and products in Bifidobacterium longum subsp. infantis: ATP + H2O -> ADP + phosphate [Guzman-Rodriguez 2015]
Substrates and products in Bifidobacterium longum subsp. infantis: ATP + H2O -> ADP + phosphate (highly preferred substrate) [Guzman-Rodriguez 2015]; CTP + H2O -> CDP + phosphate [Guzman-Rodriguez 2015]; GTP + H2O -> GDP + phosphate [Guzman-Rodriguez 2015]; Bl-ARC has a preference for ATP as substrate (100%) when compared against GTP (28%), CTP (31%), and UTP (1.5%) [Guzman-Rodriguez 2015]
Metals and ions in Bifidobacterium longum subsp. infantis: Ca2+ (3% activity compared to Mg2+) [Guzman-Rodriguez 2015]; Co2+ (9% activity compared to Mg2+) [Guzman-Rodriguez 2015]; Cu2+ (12% activity compared to Mg2+) [Guzman-Rodriguez 2015]; Mg2+ (dependent on, required for catalytic activity) [Guzman-Rodriguez 2015]; Mn2+ (34% activity compared to Mg2+) [Guzman-Rodriguez 2015]; Zn2+ (62% activity compared to Mg2+) [Guzman-Rodriguez 2015]
Inhibitors (-) in Bifidobacterium longum subsp. infantis: ADP [Guzman-Rodriguez 2015]; alpha,beta-methyleneadenosine 5'-triphosphate [Guzman-Rodriguez 2015]; EDTA [Guzman-Rodriguez 2015]; N-ethylmaleimide [Guzman-Rodriguez 2015]
KM in Bifidobacterium longum subsp. infantis: 0.327 mM for ATP (pH 5.0, 37°C, recombinant enzyme) [Guzman-Rodriguez 2015]
Function in Bifidobacterium longum subsp. infantis: evolution (the enzyme contains an AAA ATPase domain, phylogenetic analysis) [Guzman-Rodriguez 2015]; overall 3D structure prediction of the AAA Bl-ARC obtained by homology modeling using the Mycobacterium tuberculosis ARC crystal interdomain structure [Guzman-Rodriguez 2015]; physiological function (possible function of enzyme Bl-ARC as a chaperone in the degradation pathway via pupylation. The enzyme shows a possible AAA unfoldase activity for target substrates prior to degradation) [Guzman-Rodriguez 2015]
Subunits in Bifidobacterium longum subsp. infantis: homohexamer (6 * 56000, recombinant His6-tagged enzyme, SDS-PAGE) [Guzman-Rodriguez 2015]
pH optimum in Bifidobacterium longum subsp. infantis: 5 [Guzman-Rodriguez 2015]
Temperature optimum in Bifidobacterium longum subsp. infantis: 37 °C [Guzman-Rodriguez 2015]
Temperature range in Bifidobacterium longum subsp. infantis: 25-65 °C (activity range) [Guzman-Rodriguez 2015]
Cloning in Bifidobacterium longum subsp. infantis: gene arc, DNA and amino acid sequence determination and analysis, sequence comparisons and phylogenetic analysis, functional recombinant overexpression of C-terminally His6-tagged enzyme in Escherichia coli strain BL21pLysS [Guzman-Rodriguez 2015]
Names used in Bifidobacterium longum subsp. infantis: AAA ARC [Guzman-Rodriguez 2015]; AAA ATPase forming ring-shaped complex (UniProt) [Guzman-Rodriguez 2015]; ARC [Guzman-Rodriguez 2015]; ATPase [Guzman-Rodriguez 2015]; Bl-ARC [Guzman-Rodriguez 2015]; proteasomal ATPase [Guzman-Rodriguez 2015]

Protein in Mycobacterium tuberculosis: mpa (P9WQN5) [Sutter 2009]; mpa (P9WQN5) (Mpa-ID, a 150 amino acid interdomain of Mpa, from Pro97 to Glu245) [Wang 2009]; studied in [Wu 2017]
Substrates and products in Mycobacterium tuberculosis: ATP + H2O + polypeptide Myc-Pup-FabD-his -> ADP + phosphate + unfolded polypeptide Myc-Pup-FabD-his [Wu 2017]
Metals and ions in Mycobacterium tuberculosis: Mg2+ (20 mM used in assay conditions) [Wu 2017]
Function in Mycobacterium tuberculosis: physiological function (proteasome-mediated protein turnover in all domains of life is an energy-dependent process that requires ATPase activity. Mycobacterium tuberculosis possesses an ubiquitin-like proteasome pathway that plays an essential role in its resistance to killing by products of host macrophages) [Wang 2009]; metabolism (the enzyme captures, unfolds, and translocates protein substrates into the 20S proteasome core particle for degradation) [Wu 2017]
Variants in Mycobacterium tuberculosis: R173E/W187A/K235E (triple mutant disrupts the salt-bridges and the hydrophobic interaction during hexamerization. In gel filtration the triple mutant Mpa-ID elutes as monomeric) [Wang 2009]
Subunits in Mycobacterium tuberculosis: hexamer (Mpa is a monomer of 67000 Da that assembles into a hexameric ring. Each monomer consists of three main regions, an N-terminal coiled-coil domain (CC, residues 1-98), an interdomain (ID, residues 99-216) and an ATPase domain of the AAA-type (residues 217-609). The N-terminal coiled-coil domain of Mpa specifically interacts with Pub-decorated beads, indicating that it mediates the binding to pupylated substrates) [Sutter 2009]; monomer (Mpa is a monomer of 67000 Da that assembles into a hexameric ring. Each monomer consists of three main regions, an N-terminal coiled-coil domain (CC, residues 1-98), an interdomain (ID, residues 99-216) and an ATPase domain of the AAA-type (residues 217-609). The N-terminal coiled-coil domain of Mpa specifically interacts with Pub-decorated beads, indicating that it mediates the binding to pupylated substrates) [Sutter 2009]; dodecamer (Mpa-ID forms hexamers in the crystal structure, two hexamers stack end to end, forming a dodecamer, being the packing unit in the crystal structure) [Wang 2009]; hexamer (6 * 20000, SDS-PAGE, 6 * 16600, predicted) [Wang 2009]; hexamer [Wu 2017]
Molecular weight in Mycobacterium tuberculosis: 16600 Da (6 * 20000, SDS-PAGE, 6 * 16600, predicted) [Wang 2009]; 20000 Da (6 * 20000, SDS-PAGE, 6 * 16600, predicted) [Wang 2009]; 100000 Da (gel filtration, suggesting that Mpa-ID oligomerized in solution as a hexamer) [Wang 2009]
Crystal structure in Mycobacterium tuberculosis: characterization of the structural determinants of Pup (mybacterial ubiquitin-like protein) and its interaction witrh Mpa. The N-terminal coiled-coil domain of Mpa makes extensive contacts along the central region (residues 21-58) of Pup leaving its N-terminal uncontrained and available for other functional interactions [Sutter 2009]; of the conserved interdomain shows a five stranded double beta barrel structure containing a Greek key motif, 2.0 A resolution. Structure and mutational analysis indicate a major role of the interdomain for Mpa hexamerization. The central in the Mpa hexamer is involved in protein substrate translocation and degradation. Mpa is a multidomain structure, with an N-terminal coiled coil domain, a 150 amino acid interdomain (Mpa-ID) that is unique to the proteasome-associated ATPases, a canonical AAA (ATPase associated with various activities) domain, and a small C-terminal domain. The Mpa-ID forms a tightly packed ring-shaped hexamer in the crystal structure as well as in solution. In fact, two hexamers stack end to end, forming a dodecamer, being the packiung unit in the crystal structure [Wang 2009]; apo and ADP-bound enzyme forms, sitting or hanging drop vapor diffusion methods, using 0.1 M Tris-HCl, pH 8.2, 20% (w/v) PEG 400, 0.2M MgCl2 or 100 mM Bis-Tris propane, pH 7.0, 0.475 M NaCl, 18.2% (w/v) PEG 4000 [Wu 2017]
Cloning in Mycobacterium tuberculosis: expressed in Escherichia coli BL21(DE3) and ER2566 cells [Wu 2017]
Purification in Mycobacterium tuberculosis: Mpa fragments are purified as N-terminal fusions with His6-tagged maltose-binding protein followed by a TEV cleavage site, producing the folowing fragments: Mpa-wt (residues 1-609), Mpa-CC (residues 1-98), Mpa-ID (99-216), and Mpa-CC-ID (1-216) [Sutter 2009]; full length protein, the interdomain Mpa-ID and the mutant forms [Wang 2009]; Ni-NTA column chromatography and Superdex 200 gel filtration [Wu 2017]
Names used in Mycobacterium tuberculosis: ARC [Sutter 2009]; mpA [Sutter 2009, Wang 2009, Wu 2017]; proteasomal ATPase Mpa [Sutter 2009, Wang 2009]; Mtb proteasomal ATPase [Wang 2009]; proteasomal adenosine triphosphatase [Wu 2017]; proteasomal ATPase [Wu 2017]

References:
[Akiyama 1995] Akiyama, K.; Yokota, K.; Kagawa, S.; Shimbara, N.; DeMartino, G.N.; Slaughter, C.A.; Noda, C.; Tanaka, K. cDNA cloning of a new putative ATPase subunit p45 of the human 26S proteasome, a homolog of yeast transcriptional factor Sug1p (1995), FEBS Lett., 363, 151-156.
[Ito 1997] Ito, N.; Tomizawa, K.; Tanaka, K.; Matsui, M.; Kendrick, R.E.; Sato, T.; Nakagawa, H. Characterization of 26S proteasome alpha- and beta-type and ATPase subunits from spinach and their expression during early stages of seedling development (1997), Plant Mol. Biol., 34, 307-316.
[Rivett 1997] Rivett, A.J.; Mason, G.G.F.; Murray, R.Z.; Reidlinger, J. Regulation of proteasome structure and function (1997), Mol. Biol. Rep., 24, 99-102.
[Makino 1997] Makino, Y.; Yamano, K.; Kanemaki, M.; Morikawa, K.; Kishimoto, T.; Shimbara, N.; Tanaka, K.; Tamura, T. SUG1, a component of the 26 S proteasome, is an ATPase stimulated by specific RNAs (1997), J. Biol. Chem., 272, 23201-23205.
[Mason 1998] Mason, G.G.; Murray, R.Z.; Pappin, D.; Rivett, A.J. Phosphorylation of ATPase subunits of the 26S proteasome (1998), FEBS Lett., 430, 269-274.
[Certad 1999] Certad, G.; Abrahem, A.; Georges, E. Cloning and partial characterization of the proteasome S4 ATPase from Plasmodium falciparum (1999), Exp. Parasitol., 93, 123-131.
[Zwickl 1999] Zwickl, P.; Ng, D.; Woo, K.M.; Klenk, H.P.; Goldberg, A.L. An archaebacterial ATPase, homologous to ATPases in the eukaryotic 26 S proteasome, activates protein breakdown by 20 S proteasomes (1999), J. Biol. Chem., 274, 26008-26014.
[Gorbea 2000] Gorbea, C.; Taillandier, D.; Rechsteiner, M. Mapping subunit contacts in the regulatory complex of the 26 S proteasome. S2 and S5b form a tetramer with ATPase subunits S4 and S7 (2000), J. Biol. Chem., 275, 875-882.
[Wilson 2000] Wilson, H.L.; Ou, M.S.; Aldrich, H.C.; Maupin-Furlow, J. Biochemical and physical properties of the Methanococcus jannaschii 20S proteasome and PAN, a homolog of the ATPase (Rpt) subunits of the eucaryal 26S proteasome (2000), J. Bacteriol., 182, 1680-1692.
[Benaroudj 2003] Benaroudj, N.; Zwickl, P.; Seemuller, E.; Baumeister, W.; Goldberg, A.L. ATP hydrolysis by the proteasome regulatory complex PAN serves multiple functions in protein degradation (2003), Mol. Cell, 11, 69-78.
[Lam 2002] Lam, Y.A.; Lawson, T.G.; Velayutham, M.; Zweier, J.L.; Pickart, C.M. A proteasomal ATPase subunit recognizes the polyubiquitin degradation signal (2002), Nature, 416, 763-767.
[Ghee 2005] Ghee, M.; Melki, R.; Michot, N.; Mallet, J. PA700, the regulatory complex of the 26S proteasome, interferes with alpha-synuclein assembly (2005), FEBS J., 272, 4023-4033.
[DeMartino 2005] DeMartino, G.N. Purification of PA700, the 19S regulatory complex of the 26S proteasome (2005), Methods Enzymol., 398, 295-306.
[Liu 2005] Liu, C.W.; Strickland, E.; Demartino, G.N.; Thomas, P.J. Recognition and processing of misfolded proteins by PA700, the 19S regulatory complex of the 26S proteasome (2005), Methods Mol. Biol., 301, 71-81.
[Liu 2006] Liu, C.W.; Li, X.; Thompson, D.; Wooding, K.; Chang, T.L.; Tang, Z.; Yu, H.; Thomas, P.J.; DeMartino, G.N. ATP binding and ATP hydrolysis play distinct roles in the function of 26S proteasome (2006), Mol. Cell, 24, 39-50.
[Powell 2007] Powell, S.R.; Davies, K.J.; Divald, A. Optimal determination of heart tissue 26S-proteasome activity requires maximal stimulating ATP concentrations (2007), J. Mol. Cell. Cardiol., 42, 265-269.
[Li 2009] Li, X.; Demartino, G.N. Variably modulated gating of the 26S proteasome by ATP and polyubiquitin (2009), Biochem. J., 421, 397-404.
[Besche 2009b] Besche, H.; Haas, W.; Gygi, S.; Goldberg, A. Isolation of mammalian 26S proteasomes and p97/VCP complexes using the ubiquitin-like domain from HHR23B reveals novel proteasome-associated proteins (2009), Biochemistry, 48, 2538-2549.
[Gillette 2008] Gillette, T.G.; Kumar, B.; Thompson, D.; Slaughter, C.A.; DeMartino, G.N. Differential roles of the COOH termini of AAA subunits of PA700 (19 S regulator) in asymmetric assembly and activation of the 26 S proteasome (2008), J. Biol. Chem., 283, 31813-31822.
[Medalia 2009] Medalia, N.; Beer, A.; Zwickl, P.; Mihalache, O.; Beck, M.; Medalia, O.; Navon, A. Architecture and molecular mechanism of PAN, the archaeal proteasome regulatory ATPase (2009), J. Biol. Chem., 284, 22952-22960.
[Sutter 2009] Sutter, M.; Striebel, F.; Damberger, F.F.; Allain, F.H.; Weber-Ban, E. A distinct structural region of the prokaryotic ubiquitin-like protein (Pup) is recognized by the N-terminal domain of the proteasomal ATPase Mpa (2009), FEBS Lett., 583, 3151-3157.
[Wang 2009] Wang, T.; Li, H.; Lin, G.; Tang, C.; Li, D.; Nathan, C.; Darwin, K.H.; Li, H. Structural insights on the Mycobacterium tuberculosis proteasomal ATPase Mpa (2009), Structure, 17, 1377-1385.
[Yu 2010] Yu, Y.; Smith, D.M.; Kim, H.M.; Rodriguez, V.; Goldberg, A.L.; Cheng, Y. Interactions of PAN's C-termini with archaeal 20S proteasome and implications for the eukaryotic proteasome-ATPase interactions (2010), EMBO J., 29, 692-702.
[Diao 2014] Diao, W.; Yang, X.; Zhou, H. Purification, crystallization and preliminary X-ray data collection of the N-terminal domain of the 26S proteasome regulatory subunit p27 and its complex with the ATPase domain of Rpt5 from Mus musculus (2014), Acta crystallogr. Sect. F, 70, 611-615.
[Morris 2014] Morris, L.L.; Hartman, I.Z.; Jun, D.J.; Seemann, J.; DeBose-Boyd, R.A. Sequential actions of the AAA-ATPase valosin-containing protein (VCP)/p97 and the proteasome 19 S regulatory particle in sterol-accelerated, endoplasmic reticulum (ER)-associated degradation of 3-hydroxy-3-methylglutaryl-coenzyme A reductase (2014), J. Biol. Chem., 289, 19053-19066.
[Wu 2017] Wu, Y.; Hu, K.; Li, D.; Bai, L.; Yang, S.; Jastrab, J.B.; Xiao, S.; Hu, Y.; Zhang, S.; Darwin, K.H.; Wang, T.; Li, H. Mycobacterium tuberculosis proteasomal ATPase Mpa has a beta-grasp domain that hinders docking with the proteasome core protease (2017), Mol. Microbiol., 105, 227-241 .
[Kim 2015] Kim, Y.; Snoberger, A.; Schupp, J.; Smith, D. ATP binding to neighbouring subunits and intersubunit allosteric coupling underlie proteasomal ATPase function (2015), Nat. Commun., 6, 8520 .
[Snoberger 2018] Snoberger, A.; Brettrager, E.; Smith, D. Conformational switching in the coiled-coil domains of a proteasomal ATPase regulates substrate processing (2018), Nat. Commun., 9, 2374 .
[Ohnishi 2015] Ohnishi, Y.H.; Ohnishi, Y.N.; Nakamura, T.; Ohno, M.; Kennedy, P.J.; Ohkawa, Y.; Yasuyuki, O.; Nishi, A.; Neve, R.; Tsuzuki, T.; Nestler, E.J. PSMC5, a 19S proteasomal ATPase, regulates cocaine action in the nucleus accumbens (2015), PLoS ONE, 10, e0126710 .
[Guzman-Rodriguez 2015] Guzman-Rodriguez, M.; de la Rosa, A.P.; Santos, L. Characterization of ATPase activity of the AAA ARC from Bifidobacterium longum subsp. infantis (2015), Acta Biochim. Pol., 62, 221-227 .